Organism: Thermoplasma volcanium (strain ATCC 51530 / DSM 4299 / JCM 9571 / NBRC 15438 / GSS1)

Member: tRNA sulfurtransferase, gene thiI (TV0804), UniProt Q97AK6, EC 2.8.1.4
  [ThiI sulfur-carrier protein]-S-sulfanyl-L-cysteine + a uridine in tRNA + 2 reduced [2Fe-2S]-[ferredoxin] + ATP + H(+) = [ThiI sulfur-carrier protein]-L-cysteine + a 4-thiouridine in tRNA + 2 oxidized [2Fe-2S]-[ferredoxin] + AMP + diphosphate [RHEA:24176]
  [ThiS sulfur-carrier protein]-C-terminal Gly-Gly-AMP + S-sulfanyl-L-cysteinyl-[cysteine desulfurase] + AH2 = [ThiS sulfur-carrier protein]-C-terminal-Gly-aminoethanethioate + L-cysteinyl-[cysteine desulfurase] + A + AMP + 2 H(+) [RHEA:43340]
  Location: Cytoplasm
  Function: Catalyzes the ATP-dependent transfer of a sulfur to tRNA to produce 4-thiouridine in position 8 of tRNAs, which functions as a near-UV photosensor. Also catalyzes the transfer of sulfur to the sulfur carrier protein ThiS, forming ThiS-thiocarboxylate. This is a step in the synthesis of thiazole, in the thiamine biosynthesis pathway. The sulfur is donated as persulfide by IscS.
  Evidence for the pathway: by sequence model

Sub-pathway: thiamine phosphate from 4-amino-2-methyl-5-diphosphomethylpyrimidine and 4-methyl-5-(2-phosphoethyl)-thiazole
Step 1 of 1: Thiamine-phosphate synthase, gene thiE (TV0508), UniProt Q97BE8, EC 2.5.1.3
  2-[(2R,5Z)-2-carboxy-4-methylthiazol-5(2H)-ylidene]ethyl phosphate + 4-amino-2-methyl-5-(diphosphooxymethyl)pyrimidine + 2 H(+) = thiamine phosphate + CO2 + diphosphate [RHEA:47844]
  2-(2-carboxy-4-methylthiazol-5-yl)ethyl phosphate + 4-amino-2-methyl-5-(diphosphooxymethyl)pyrimidine + 2 H(+) = thiamine phosphate + CO2 + diphosphate [RHEA:47848]
  4-methyl-5-(2-phosphooxyethyl)-thiazole + 4-amino-2-methyl-5-(diphosphooxymethyl)pyrimidine + H(+) = thiamine phosphate + diphosphate [RHEA:22328]
  Cofactors: Mg(2+)
  Evidence for the pathway: by sequence model

Pathway: thiamine diphosphate biosynthesis (cofactor biosynthesis) in Thermoplasma volcanium (strain ATCC 51530 / DSM 4299 / JCM 9571 / NBRC 15438 / GSS1).
